Pathway: lactose degradation
Organism: Staphylococcus aureus (strain USA300)

Class: Carbohydrate metabolism

Sub-pathway: D-galactose 6-phosphate and beta-D-glucose from lactose 6-phosphate
Step 1 of 1: 6-phospho-beta-galactosidase, gene lacG (SAUSA300_2149), UniProt Q2FEU3, EC 3.2.1.85
  a 6-phospho-beta-D-galactoside + H2O = D-galactose 6-phosphate + an alcohol [RHEA:24568]
  Evidence for the pathway: by sequence model
